EC 2.4.1.56: lipopolysaccharide N-acetylglucosaminyltransferase

Class: Transferases (EC 2.-.-.-) > Glycosyltransferases (EC 2.4.-.-) > Hexosyltransferases (EC 2.4.1.-)
Reaction catalysed:
- UDP-N-acetyl-alpha-D-glucosamine + [lipopolysaccharide] = UDP + N-acetyl-alpha-D-glucosaminyl-[lipopolysaccharide]
Comments:
- Transfers N-acetylglucosaminyl residues to a D-galactose residue in the partially completed lipopolysaccharide core (cf. EC 2.4.1.44, EC 2.4.1.58 and EC 2.4.1.73).
Pathways recorded on its proteins:
- Bacterial outer membrane biogenesis; LPS core biosynthesis (1)

Swiss-Prot proteins (1 in 1 organisms):
- Salmonella typhimurium (strain LT2 / SGSC1412 / ATCC 700720): waaK (P26470)
